STAU1: innate immunity interactions
Curated in InnateDB. Organism: Homo sapiens.

AKT1 interacts with STAU1 (physical association). tandem affinity purification, epithelial cell, embryonic kidney cell line, PMID 15121898
APP interacts with STAU1 (physical association). protein array, PMID 21832049
Complex of 11 interactors (physical association). anti tag coimmunoprecipitation, epithelial cell, embryonic kidney cell line, PMID 21903422
Complex of 37 interactors (physical association). anti tag coimmunoprecipitation, epithelial cell, embryonic kidney cell line, PMID 21903422
MYH1 interacts with STAU1 (physical association). tandem affinity purification, epithelial cell, embryonic kidney cell line, PMID 16049941
Phosphorylation of STAU1 by SRPK1 (phosphorylation reaction; SRPK1 as enzyme, STAU1 as enzyme target). protein kinase assay, PMID 23602568
ROCK2 interacts with STAU1 (physical association). tandem affinity purification, epithelial cell, embryonic kidney cell line, PMID 16049941
RPL28 interacts with STAU1 (physical association). tandem affinity purification, epithelial cell, embryonic kidney cell line, PMID 16049941
RPL6 interacts with STAU1 (physical association). tandem affinity purification, epithelial cell, embryonic kidney cell line, PMID 16049941; affinity chromatography technology, PMID 15303970; affinity chromatography technology, PMID 23125841
RPLP0 interacts with STAU1 (physical association). tandem affinity purification, epithelial cell, embryonic kidney cell line, PMID 16049941; affinity chromatography technology, PMID 15303970; affinity chromatography technology, PMID 23125841
RPS6 interacts with STAU1 (physical association). tandem affinity purification, epithelial cell, embryonic kidney cell line, PMID 16049941; affinity chromatography technology, PMID 15303970; tandem affinity purification, epithelial cell, embryonic kidney cell line, PMID 15121898; affinity chromatography technology, PMID 24906885; affinity chromatography technology, PMID 23125841
STAU1 interacts with ACTB (physical association). tandem affinity purification, epithelial cell, embryonic kidney cell line, PMID 15121898; affinity chromatography technology, PMID 23125841
STAU1 interacts with CDC42 (physical association). tandem affinity purification, epithelial cell, embryonic kidney cell line, PMID 15121898
STAU1 interacts with DHX9 (physical association). tandem affinity purification, epithelial cell, embryonic kidney cell line, PMID 16049941; tandem affinity purification, epithelial cell, embryonic kidney cell line, PMID 15121898; affinity chromatography technology, PMID 23125841
STAU1 interacts with ELAVL1 (physical association; STAU1 rna). anti bait coimmunoprecipitation, epithelial cell, cervical cancer cell line, PMID 19322201
STAU1 interacts with FMR1 (physical association). affinity chromatography technology, PMID 15303970; tandem affinity purification, epithelial cell, embryonic kidney cell line, PMID 15121898
STAU1 interacts with INA (physical association). tandem affinity purification, epithelial cell, embryonic kidney cell line, PMID 16049941; affinity chromatography technology, PMID 23125841
STAU1 interacts with IQGAP1 (physical association). tandem affinity purification, epithelial cell, embryonic kidney cell line, PMID 16049941; affinity chromatography technology, PMID 23125841
STAU1 interacts with NCL (physical association). tandem affinity purification, epithelial cell, embryonic kidney cell line, PMID 16049941; affinity chromatography technology, PMID 15303970; tandem affinity purification, epithelial cell, embryonic kidney cell line, PMID 15121898; affinity chromatography technology, PMID 23125841
STAU1 interacts with PABPC1 (physical association). tandem affinity purification, epithelial cell, embryonic kidney cell line, PMID 16049941; affinity chromatography technology, PMID 15303970; tandem affinity purification, epithelial cell, embryonic kidney cell line, PMID 15121898; affinity chromatography technology, PMID 23125841
STAU1 physically associates with STAU1 (physical association). tandem affinity purification, epithelial cell, embryonic kidney cell line, PMID 16049941; affinity chromatography technology, PMID 23125841
TUBB interacts with STAU1 (physical association). tandem affinity purification, epithelial cell, embryonic kidney cell line, PMID 15121898; tandem affinity purification, epithelial cell, embryonic kidney cell line, PMID 16049941; affinity chromatography technology, PMID 23125841